Enterobactin biosynthesis in Salmonella enteritidis PT4 (strain P125109)

Class: Siderophore biosynthesis

Member: Proofreading thioesterase EntH, gene entH (SEN0568), UniProt B5QVK0, EC 3.1.2.-
  Location: Cytoplasm
  Function: Required for optimal enterobactin synthesis. Acts as a proofreading enzyme that prevents EntB misacylation by hydrolyzing the thioester bound existing between EntB and wrongly charged molecules.
  Evidence for the pathway: by sequence model
